Pathway figure: Ovatodiolide targets chronic myeloid leukemia stem cells by epigenetically upregulating hsa-miR-155, suppressing the BCR-ABL fusion gene and dysregulating the PI3K/AKT/mTOR pathway
Paper: Ovatodiolide targets chronic myeloid leukemia stem cells by epigenetically upregulating hsa-miR-155, suppressing the BCR-ABL fusion gene and dysregulating the PI3K/AKT/mTOR pathway. Yue-Xing Tu, et al. Oncotarget. 2018 Jan 9;9(3):3267-3277. PMC5790462, F5

Caption: Schematic summary showing that Ova with or without IM inhibits the growth of chronic myeloid leukemia stem cells by up-regulating hsa-miR-155, suppressing the BCR-ABL signaling and dysregulating the PI3K/AKT/mTOR pathway.
